multi-drug resistance factors
Signed pathway graph from BioCarta. Organism: Homo sapiens.

- ABCB4 activates or gives rise to (+) Lecithin; GS-conjugates
- ABCB1 activates or gives rise to (+) Hydrophobic compounds
- ABCB11 activates or gives rise to (+) bile salts
- ABCC1 activates or gives rise to (+) GS-conjugates
- ABCC3 activates or gives rise to (+) bile salts
- Alkylating xenobiotics activates or gives rise to (+) GS-conjugates
- GSH activates or gives rise to (+) GS-conjugates
- GSTP1 activates or gives rise to (+) GS-conjugates

Genes (6): ABCB1, ABCB11, ABCB4, ABCC1, ABCC3, GSTP1